Reaction: ATP + Kanamycin B <-> ADP + Kanamycin B phosphate (SABIO-RK)
MetaNetX Reaction: MNXR130351

Enterococcus faecalis: Phosphotransferases with an alcohol group as acceptor (EC 2.7.1), aacA-aphD (P0A0C2). Source: Prodigious substrate specificity of AAC(6')-APH(2''), an aminoglycoside antibiotic resistance determinant in enterococci and staphylococci (PMID 10021417).
  - Kanamycin B + ATP => ADP + Kanamycin B phosphate; rate law Substrate inhibition; recombinant; pH 8; kcat/Km(Kanamycin B) 1.15e+05 M^-1 s^-1, concentration(ATP) 0.001 M, Km(Kanamycin B) 9.3e-06 ± 2.2e-06 M, concentration(unknown compound) 0.02 mg/ml, Ki(Kanamycin B) 6.54e-05 ± 1.96e-05 M, kcat 1.07 ± 0.16 s^-1